Propanoate Metabolism in Mus musculus
Subsystem of iMM1415, a genome-scale metabolic model of Mus musculus. It holds 10 reactions and 11 genes.

reaction | equation | compartment | EC | gene rule | PMID
3HPPD: 3-hydroxypropionate dehydrogenase | 3-Hydroxypropanoate + NAD+ <-> H+ + Malonate semialdehyde + NADH | cytosol | 1.1.1.59 | - | -
AACOAT: Acetoacetyl-CoA:acetate CoA-transferase | Acetoacetate + ATP C10H12N5O13P3 + CoA <-> Acetoacetyl-CoA + AMP C10H12N5O7P + Diphosphate | cytosol | 6.2.1.16 | Aacs | -
ACCOAL: Acetate-CoA ligase (ADP-forming) | ATP C10H12N5O13P3 + CoA + Propionate (n-C3:0) -> ADP C10H12N5O10P2 + Phosphate + Propanoyl-CoA | cytosol | 6.2.1.13 | Acss2 or Acss2 | -
MCITS: 2-methylcitrate synthase | H2O + Oxaloacetate + Propanoyl-CoA -> 2-Methylcitrate + CoA + H+ | cytosol | 2.3.3.5 | - | -
ACCOALm: Acetate-CoA ligase (AMP-forming) | ATP C10H12N5O13P3 + CoA + Propionate (n-C3:0) -> AMP C10H12N5O7P + Propanoyl-CoA + Diphosphate | mitochondria | 6.2.1.17 | Acss1 | -
PPCOAOm: Propanoyl-CoA:(acceptor) 2,3-oxidoreductase | FAD + Propanoyl-CoA -> FADH2 + Propenoyl-CoA | mitochondria | 1.3.8.7 | Acad10 or Acad8 or Acadsb or Acads or Acad11 or Acadm or Acad9 | -
ACS2: Acetyl-CoA synthase (propionate) | ATP C10H12N5O13P3 + CoA + Propionate (n-C3:0) -> AMP C10H12N5O7P + Propanoyl-CoA + Diphosphate | cytosol | 6.2.1.17 | Acss2 or Aacs or Acss2 | -
ADCim: Acetoacetate decarboxylation (irreversible), mitochondrial | Acetoacetate + H+ -> Acetone + CO2 | mitochondria | 4.1.1.4 | - | -
MMSAD3m: Methylmalonate-semialdehyde dehydrogenase (acylating) | CoA + Malonate semialdehyde + NAD+ -> Acetyl-CoA + CO2 + NADH | mitochondria | 1.2.1.18, 1.2.1.27 | Aldh6a1 | -
MICITDr: 2-methylisocitrate dehydratase | Cis-2-Methylaconitate + H2O <-> Methylisocitrate | cytosol | 4.2.1.99 | - | -